EC 1.1.1.443: questin reductase

Reaction catalysed:
- questin hydroquinone + NADP(+) = questin + NADPH + 2 H(+)
Comments:
- The enzyme, characterized from the fungus Aspergillus terreus, catalyzes a step in the biosynthesis of (+)-geodin.
- Formerly EC 1.14.13.43.
Class: Oxidoreductases (EC 1.-.-.-) > Acting on the CH-OH group of donors (EC 1.1.-.-) > With NAD(+) or NADP(+) as acceptor (EC 1.1.1.-)
Rhea reactions: questin hydroquinone + NADP(+) = questin + NADPH + 2 H(+) (RHEA:86147)
Pathways recorded on its proteins:
- Secondary metabolite biosynthesis (2)

Swiss-Prot proteins (2 in 2 organisms):
- Aspergillus fumigatus (strain ATCC MYA-4609 / CBS 101355 / FGSC A1100 / Af293) (Neosartorya fumigata): tpcG (Q4WQZ1)
- Aspergillus terreus (strain NIH 2624 / FGSC A1156): gedF (Q0CCX9)
